MNXR136312: palmitoyl-lipoteichoic acid synthesis (n=24), unlinked, D-alanine substituted

Reaction: 24 D-alanine (MNXM1105731) + 24 ATP (MNXM3) + Palmitoyllipoteichoic acid (n=24), linked, unsubstituted (MNXM5882) = 24 diphosphate (MNXM11) + 24 AMP (MNXM728294) + Palmitoyllipoteichoic acid (n=24), linked, D-alanine substituted (MNXM8987)
Not balanced or not checked.
Compounds:
- D-alanine (MNXM1105731; chebi:57416), C3H7NO2, charge 0, SMILES C[C@@H]([NH3+])C(=O)[O-]
- ATP (MNXM3; chebi:30616), C10H12N5O13P3, charge -4, SMILES NC1=NC=NC2=C1N=CN2[C@@H]1O[C@H](COP(=O)([O-])OP(=O)([O-])OP(=O)([O-])[O-])[C@@H](O)[C@H]1O
- Palmitoyllipoteichoic acid (n=24), linked, unsubstituted (MNXM5882; seedM:cpd15746)
- diphosphate (MNXM11; chebi:33019), HO7P2, charge -3, SMILES [H]OP(=O)([O-])OP(=O)([O-])[O-]
- AMP (MNXM728294; chebi:456215), C10H12N5O7P, charge -2, SMILES NC1=NC=NC2=C1N=CN2[C@@H]1O[C@H](COP(=O)([O-])[O-])[C@@H](O)[C@H]1O
- Palmitoyllipoteichoic acid (n=24), linked, D-alanine substituted (MNXM8987; seedM:cpd15773)

The same reaction in each source database:
- ModelSEED rxn10316 (palmitoyl-lipoteichoic acid synthesis (n=24), unlinked, D-alanine substituted): 24 ATP + 24 D-Alanine + Palmitoyllipoteichoic acid (n=24), linked, unsubstituted = 24 PPi + 24 AMP + 48 H+ + Palmitoyllipoteichoic acid (n=24), linked, D-alanine substituted
